Gardenin B (cpd10803) in ModelSEED biochemistry

formula C19H18O7, charge 0, mass 358.0; SMILES COc1ccc(-c2cc(=O)c3c(O)c(OC)c(OC)c(OC)c3o2)cc1; InChIKey LXEVSYZNYDZSOB-UHFFFAOYSA-N

Synonyms: 5-Hydroxy-2-(4-methoxyphenyl)-6,7,8-trimethoxy-4H-1-benzopyran-4- one; 5-Hydroxy-2-(4-methoxyphenyl)-6,7,8-trimethoxy-4H-1-benzopyran-4-one; 5-Hydroxy-4',6,7,8-tetramethoxyflavone; 5-hydroxy-2-(4-methoxyphenyl)-6,7,8-trimethoxy-4H-1-benzopyran-4-one; 5-hydroxy-4',6,7,8-tetramethoxyflavone; Demethyltangeretin; demethyltangeretin

KEGG C15109; MetaCyc CPD-15474

Formed in:
- S-Adenosyl-L-methionine + 4H-1-benzopyran-4-one, 5,8-dihydroxy-6,7-dimethoxy-2-(4-methoxyphenyl)- <=> S-Adenosyl-homocysteine + H+ + Gardenin B (rxn47675)
Consumed in:
- O2 + 2-Oxoglutarate + Gardenin B => CO2 + Succinate + Formaldehyde + H+ + Nevadensin (rxn47223)